Curated chemical-gene interactions, Comparative Toxicogenomics Database
Organism: Homo sapiens

Interactions in context:
- the compound results in increased expression of and results in increased secretion of CXCL8 protein (PMID 19720135)
- the compound results in increased expression of and results in increased secretion of IL1A protein (PMID 19720135)
- the compound results in increased expression of and results in increased secretion of IL6 protein (PMID 19720135)

Compound: n-hexadecane (MeSH C007932)
